Fluvoxamine Predicted Metabolism Pathway new (PW176052)

Organism: Homo sapiens
Category: Metabolic

Summary:
Metabolites of Fluvoxamine are predicted with biotransformer.

Proteins:
Cytochrome P450 3A4 (CYP3A4, P08684)

Compounds and other labels in the diagram:
Fluvoxamine; Liver

References:
PMID 35536252